Measured equilibrium constants and enthalpies of enzyme-catalysed reactions
uridine(aq) + orthophosphate(aq) = uracil(aq) + D-ribose 1-phosphate(aq)
  Bose R.; Yamada E.W.; Biochemistry; 13 2051 (1974). Method: spectrophotometry. Buffer: Tris or glycylglycine.
  - K' 0.078, T 310.15 K, pH 8.2, rating C
  - K' 0.031, T 310.15 K, pH 7.4, rating C
uridine(aq) + orthophosphate(aq) = uracil(aq) + D-ribose 1-phosphate(aq)
  83VIT/HUA Method: spectrophotometry.
  - K' 0.58, T 303.15 K, pH 7.56, rating B

Thermodynamics of the reactions of uridine phosphorylase (EC 2.4.2.3), NIST TECRDB.